A drug

Properties:
  Formula: C27H28N2O7
  Exact mass: 492.1897
  Mol weight: 492.52

Efficacy:
  Antihypertensive, Calcium channel blocker

Targets:
  CACNA1-L
  CACNA1B

Pathways of the targets:
  Calcium signaling pathway (hsa04020)
  Cardiac muscle contraction (hsa04260)
  Adrenergic signaling in cardiomyocytes (hsa04261)
  Vascular smooth muscle contraction (hsa04270)

Metabolism:
  Enzyme: CYP3A4; CYP2C19

Class:
  Cardiovascular agent
  DG01575  Calcium channel blocker
  DG01496  Calcium channel L type blocker
  DG01572  Calcium channel N type blocker
  DG03231  Antihypertensive
  DG01928  Dihydropyridine calcium channel blocker
  Metabolizing enzyme substrate
  DG01639  CYP2C19 substrate
  DG01633  CYP3A/CYP3A4 substrate
  DG02913  CYP3A4 substrate

Name of this drug: Cilnidipine (JP19/INN)
KEGG drug D01173
Also called: Atelec (TN)

Classification:
  Anatomical Therapeutic Chemical (ATC) classification > C CARDIOVASCULAR SYSTEM > C08 CALCIUM CHANNEL BLOCKERS > C08C SELECTIVE CALCIUM CHANNEL BLOCKERS WITH MAINLY VASCULAR EFFECTS > C08CA Dihydropyridine derivatives > C08CA14 Cilnidipine
  Therapeutic category of drugs in Japan > 2  Agents affecting individual organs > 21  Cardiovascular agents > 214  Antihypertensives > 2149  Others
  Drug groups > Cardiovascular agent > DG01575  Calcium channel blocker > DG01496  Calcium channel L type blocker
  Drug groups > Cardiovascular agent > DG01575  Calcium channel blocker > DG01572  Calcium channel N type blocker
  Drug groups > Cardiovascular agent > DG03231  Antihypertensive > DG01928  Dihydropyridine calcium channel blocker
  Drug groups > Metabolizing enzyme substrate > DG01639  CYP2C19 substrate
  Drug groups > Metabolizing enzyme substrate > DG01633  CYP3A/CYP3A4 substrate > DG02913  CYP3A4 substrate
  Drug classes > Cardiovascular agent > DG01928  Dihydropyridine calcium channel blocker
  Drug classes > Cardiovascular agent > DG03231  Antihypertensive
  Target-based classification of drugs > Ion channels > Voltage-gated ion channels > Calcium channels > CACNA1-L
  Target-based classification of drugs > Ion channels > Voltage-gated ion channels > Calcium channels > CACNA1B
  Drugs listed in the Japanese Pharmacopoeia > Chemicals
  Drug metabolizing enzymes and transporters [br08309.html] > Drug metabolizing enzymes

Comment:
  Dihydropyridine derivative
  Therapeutic category: 2149
  ATC code: C08CA14
  Product: D01173<JP>
  Product (mixture): D10525<JP>

Cross-references:
  CAS: 132203-70-4
  PubChem: 7848236
  ChEBI: 31399
  LigandBox: D01173
  J-GLOBAL: J862.466F
